Complex: SWI/SNF-related chromatin-remodeling complex (Brm-based)
Organism: Mus musculus
Source: CORUM 5.0

Subunits:
- Hdac2
- Mecp2
- Sin3a
- Smarca2
- Smarcb1
- Smarcc1
- Smarce1